Candidate Homo sapiens genes, from OCR of the figure and alias matching: ALOX5AP, LTB4R2, LTB, LTA

Caption: LT pathways and functions in PAH. LTs are synthesized from the arachidonic acid (AA) pathway, where 5-LO works together with FLAP on the perinuclear membrane that converts AA to LTA4. LTA4 is quickly metabolized to LTB4 by LTA4H, or is converted to LTC4 by LTC4S. LTC4 undergoes sequential peptide cleavage of the glutathione moiety to form LTD4 or LTE4. LTB4 may function as a transcriptional regulator in the nucleus or is transported out from the source cell and binding to its cognate receptors (BLT1 and BLT2) to initiate the downstream signaling. In PAH, elevated LTB4signaling around the disease arteriole results in the recruitment of the leukocytes. Recent data demonstrate that LTB4 may also cause vascular remodeling by inducing the PAEC apoptosis and PASMC proliferation
Paper: Leukotrienes in pulmonary arterial hypertension. Wen Tian, et al. Immunol Res. ;58(0):387-393. PMC4031261, Fig. 1
Pathway figure: LT pathways and functions in PAH
